Text mining of the figure suggests these Homo sapiens genes: TNF, TRADD, TRAF2, FADD

Caption: An overview of the TNF-α signaling pathway leading to apoptosis or proliferation of the cells.
Paper: Expression of TNF-α and Related Signaling Molecules in the Peripheral Blood Mononuclear Cells of Rheumatoid Arthritis Patients. Sunil Kumar Raghav, et al. Mediators Inflamm. 2006;2006(3):12682. PMC1592599, F1
Pathway figure: TNFA signaling pathway leading to apoptosis or proliferation of the cells
